MNXR171395: reaction in the MetaNetX namespace

Reaction: diphosphate + H(+) + AMP + (indol-3-yl)butanoyl-L-cysteine = (indol-3-yl)butanoate + ATP + L-cysteine
Mass and charge balanced.
Compounds:
- diphosphate (MNXM11; chebi:33019), HO7P2, charge -3, SMILES [H]OP(=O)([O-])OP(=O)([O-])[O-]
- H(+) (MNXM1; mnx:PROTON), H, charge 1, SMILES [H+]
- AMP (MNXM728294; chebi:456215), C10H12N5O7P, charge -2, SMILES NC1=NC=NC2=C1N=CN2[C@@H]1O[C@H](COP(=O)([O-])[O-])[C@@H](O)[C@H]1O
- (indol-3-yl)butanoyl-L-cysteine (MNXM747059; chebi:143280), C15H17N2O3S, charge -1, SMILES O=C(CCCC1=CNC2=C1C=CC=C2)N[C@@H](CS)C(=O)[O-]
- (indol-3-yl)butanoate (MNXM18664; chebi:143274), C12H12NO2, charge -1, SMILES O=C([O-])CCCC1=CNC2=C1C=CC=C2
- ATP (MNXM3; chebi:30616), C10H12N5O13P3, charge -4, SMILES NC1=NC=NC2=C1N=CN2[C@@H]1O[C@H](COP(=O)([O-])OP(=O)([O-])OP(=O)([O-])[O-])[C@@H](O)[C@H]1O
- L-cysteine (MNXM738068; chebi:35235), C3H7NO2S, charge 0, SMILES [NH3+][C@@H](CS)C(=O)[O-]

The same reaction in each source database:
- Rhea 59876: (indol-3-yl)butanoate + L-cysteine + ATP = (indol-3-yl)butanoyl-L-cysteine + AMP + diphosphate + H(+)
